Kinetic measurements of one enzymatic reaction
Prunus mume: phenylacetaldehyde oxime monooxygenase (EC 1.14.14.44), CYP71AN24 (A0A068Q609). Source: Identification and characterization of CYP79D16 and CYP71AN24 catalyzing the first and second steps in L-phenylalanine- derived cyanogenic glycoside biosynthesis in the Japanese apricot, Prunus mume Sieb. et Zucc (PMID 25015725).
  - forward direction
Sorghum bicolor: 4-hydroxyphenylacetaldehyde oxime monooxygenase (EC 1.14.14.37).
  - forward direction; rate law Michaelis-Menten; recombinant; pH 7.9, 30 °C; concentration(unknown compound) 2.2e-08 M, Km(NADPH) 1.3e-05 M, Vmax 0.000111 mol s^-1 g^-1, concentration(4-Hydroxyphenylacetaldoxime) 0.00012 M, concentration(NADPH) 2.4e-05 to 0.0012 M

Reaction: H+ + NADPH + O2 + 4-Hydroxyphenylacetaldoxime <-> 2 H2O + NADP+ + 4-Hydroxymandelonitrile (SABIO-RK)
MetaNetX Reaction: MNXR132734